Ptp4a3 (MGI:MGI:1277098)
Organism: Mus musculus
Type: Gene Ontology causal activity model

Annotated activities:
- Ptp4a3 acts causally upstream of or within endothelial cell migration [PMID 24403062]
- Ptp4a3 acts causally upstream of or within cellular response to leukemia inhibitory factor [PMID 20439489]
- Ptp4a3 acts causally upstream of or within positive regulation of vascular permeability [PMID 24403062]
- Ptp4a3 acts causally upstream of or within regulation of vascular endothelial growth factor signaling pathway [PMID 24403062]
- Ptp4a3 acts causally upstream of or within Notch signaling pathway [PMID 23117660]